EIF5A hypusination in Arabidopsis thaliana (Mouse-ear cress)

Class: Protein modification

Member: Deoxyhypusine hydroxylase, gene At3g58180, UniProt Q94JW0, EC 1.14.99.29
  [eIF5A protein]-deoxyhypusine + AH2 + O2 = [eIF5A protein]-hypusine + A + H2O [RHEA:14101]
  Cofactors: Fe(2+)
  Evidence for the pathway: by sequence model
Member: Deoxyhypusine synthase, gene DHS (At5g05920), UniProt Q9FI94, EC 2.5.1.46
  [eIF5A protein]-L-lysine + spermidine = [eIF5A protein]-deoxyhypusine + propane-1,3-diamine [RHEA:33299]
  Cofactors: NAD(+)
  Function: Catalyzes the NAD-dependent oxidative cleavage of spermidine and the subsequent transfer of the butylamine moiety of spermidine to the epsilon-amino group of a specific lysine residue of the eIF-5A precursor protein to form the intermediate deoxyhypusine residue. Also able to produce homospermidine from putrescine (By similarity).
